Target: BABAM2
Organism: Homo sapiens
Identifier: Q9NXR7
Protein name: BRISC and BRCA1-A complex member 2

Regulation collected from pathway and interaction resources:
1. AR (Androgen receptor) regulates transcription of BABAM2 [DoRothEA-reviews, HTRIdb, DoRothEA confidence A; PMID 20610535]
2. FOXP3 (Forkhead box protein P3) regulates transcription of BABAM2 [HTRIdb; PMID 20554955]
3. NR4A1 (Nuclear receptor subfamily 4immunitygroup A member 1) represses transcription of BABAM2 [TRRUST, DoRothEA confidence D; PMID 22159226]
4. Binding partners, no direction known: ABRAXAS2 [HINT, InnateDB, IntAct, SPIKE; PMID 17353931, 19615732, 31142841, 31253574, 33961781, 17145710]; BABAM1 [BioGRID, HINT, HPRD, InnateDB, IntAct, SPIKE; PMID 28009280, 17353931, 19261746, 19261748, 19615732, 21282113, 31253574, 33961781, 37398436, 16189514, 31515488]; BRCA1 [SPIKE; PMID 14636569]; BRCC3 [HINT, InnateDB, IntAct, SPIKE; PMID 17353931, 19261746, 19615732, 20032457, 31142841, 31253574, 33961781, 14636569, 17145710]; GFI1B [HPRD, InnateDB, SPIKE; PMID 16713569]

Intercellular roles and location: intracellular